Onychodystrophy, osteodystrophy, impaired intellectual development, and seizures syndrome
KEGG disease H02815
Category: Congenital malformation

Onychodystrophy, osteodystrophy, impaired intellectual development, and seizures syndrome (OORS) is a rare multiple congenital anomaly syndrome. Although the clinical features show overlap with DOORS syndrome, patients don't have deafness. It has been reported that mutations in PIGF cause this syndrome. PIGF encodes a protein that is involved in the GPI biosynthesis.

Genes:
* PIGF (phosphatidylinositol glycan anchor biosynthesis class F)

Classification:
* Human diseases in ICD-11 classification > 05 Endocrine, nutritional or metabolic diseases > Metabolic disorders > Inborn errors of metabolism > 5C54  Inborn errors of glycosylation or other specified protein modification

Cross-references:
* ICD-11: 5C54.Y
* OMIM: 619356

References:
* Salian S et al. PIGF deficiency causes a phenotype overlapping with DOORS syndrome. Hum Genet 140:879-884 (2021) doi:10.1007/s00439-020-02251-2
* Kinoshita T. Biosynthesis and deficiencies of glycosylphosphatidylinositol. Proc Jpn Acad Ser B Phys Biol Sci 90:130-43 (2014) doi:10.2183/pjab.90.130
